Organism: Streptococcus pyogenes serotype M3 (strain SSI-1)

Sub-pathway: 5-amino-1-(5-phospho-D-ribosyl)imidazole from N(2)-formyl-N(1)-(5-phospho-D-ribosyl)glycinamide
Step 2 of 2: Phosphoribosylformylglycinamidine cyclo-ligase, gene purM (SPs0023), UniProt P0DD63, EC 6.3.3.1
  2-formamido-N(1)-(5-O-phospho-beta-D-ribosyl)acetamidine + ATP = 5-amino-1-(5-phospho-beta-D-ribosyl)imidazole + ADP + phosphate + H(+) [RHEA:23032]
  Location: Cytoplasm
  Evidence for the pathway: by sequence model

Sub-pathway: 5-amino-1-(5-phospho-D-ribosyl)imidazole-4-carboxamide from 5-amino-1-(5-phospho-D-ribosyl)imidazole-4-carboxylate
Step 1 of 2: Phosphoribosylaminoimidazole-succinocarboxamide synthase, gene purC (SPs0020), UniProt P0DD57, EC 6.3.2.6
  5-amino-1-(5-phospho-D-ribosyl)imidazole-4-carboxylate + L-aspartate + ATP = (2S)-2-[5-amino-1-(5-phospho-beta-D-ribosyl)imidazole-4-carboxamido]succinate + ADP + phosphate + 2 H(+) [RHEA:22628]
  Evidence for the pathway: by sequence model

Sub-pathway: 5-formamido-1-(5-phospho-D-ribosyl)imidazole-4-carboxamide from 5-amino-1-(5-phospho-D-ribosyl)imidazole-4-carboxamide (10-formyl THF route)
Step 1 of 1: Bifunctional purine biosynthesis protein PurH, gene purH (SPs0025), UniProt P0DD61, EC 2.1.2.3, 3.5.4.10
  (6R)-10-formyltetrahydrofolate + 5-amino-1-(5-phospho-beta-D-ribosyl)imidazole-4-carboxamide = 5-formamido-1-(5-phospho-D-ribosyl)imidazole-4-carboxamide + (6S)-5,6,7,8-tetrahydrofolate [RHEA:22192]
  IMP + H2O = 5-formamido-1-(5-phospho-D-ribosyl)imidazole-4-carboxamide [RHEA:18445]
  Evidence for the pathway: by sequence model

Sub-pathway: IMP from 5-formamido-1-(5-phospho-D-ribosyl)imidazole-4-carboxamide
Step 1 of 1: Bifunctional purine biosynthesis protein PurH, gene purH (SPs0025), UniProt P0DD61, EC 2.1.2.3, 3.5.4.10
  (6R)-10-formyltetrahydrofolate + 5-amino-1-(5-phospho-beta-D-ribosyl)imidazole-4-carboxamide = 5-formamido-1-(5-phospho-D-ribosyl)imidazole-4-carboxamide + (6S)-5,6,7,8-tetrahydrofolate [RHEA:22192]
  IMP + H2O = 5-formamido-1-(5-phospho-D-ribosyl)imidazole-4-carboxamide [RHEA:18445]
  Evidence for the pathway: by sequence model

Sub-pathway: N(1)-(5-phospho-D-ribosyl)glycinamide from 5-phospho-alpha-D-ribose 1-diphosphate
Step 2 of 2: Phosphoribosylamine--glycine ligase, gene purD (SPs0027), UniProt P0DD59, EC 6.3.4.13
  5-phospho-beta-D-ribosylamine + glycine + ATP = N(1)-(5-phospho-beta-D-ribosyl)glycinamide + ADP + phosphate + H(+) [RHEA:17453]
  Cofactors: Mg(2+), Mn(2+)
  Evidence for the pathway: by sequence model

Pathway: IMP biosynthesis via de novo pathway (purine metabolism) in Streptococcus pyogenes serotype M3 (strain SSI-1).
